CPD-12089 (cpd23229) in ModelSEED biochemistry

formula C27H36N5O10PR2S3, charge 0; SMILES *[NH2+][C@@H](COP(=O)([O-])OCC(C)(C)[C@@H](O)C(=O)NCCC(=O)NCCSC(=O)C1CSC(C2CSC(c3ccccc3O)=N2)=N1)C(*)=O

Synonyms: Hydroxyphenyl-bis-thiazolinyl-PchF; hydroxyphenyl-4,2-bis-thiazolinyl-[PchF non-ribosomal peptide synthase]

MetaCyc CPD-12089, Hydroxyphenyl-bis-thiazolinyl-PchF

Formed in:
- CPD-12087 + CPD-12088 <=> H2O + H+ + CPD-12089 + PchE (rxn21412)
Consumed in:
- NADPH + H+ + CPD-12089 <=> NADP + CPD-12090 (rxn21413)